MNXR172898: trans-aconitate 3-methyltransferase

Reaction: S-adenosyl-L-homocysteine (MNXM1102167) + Unknown (MNXM1104963) = (S)-S-adenosyl-L-methionine (MNXM1363766) + 2-isopropylmaleate (MNXM1368661)
Not balanced or not checked.
Compounds:
- S-adenosyl-L-homocysteine (MNXM1102167; chebi:57856), C14H20N6O5S, charge 0, SMILES NC1=NC=NC2=C1N=CN2[C@@H]1O[C@H](CSCC[C@H]([NH3+])C(=O)[O-])[C@@H](O)[C@H]1O
- Unknown (MNXM1104963; sabiorkM:7)
- (S)-S-adenosyl-L-methionine (MNXM1363766; chebi:142094), C15H23N6O5S, charge 1, SMILES C[S@@+](CC[C@H]([NH3+])C(=O)[O-])C[C@H]1O[C@@H](N2C=NC3=C2N=CN=C3N)[C@H](O)[C@@H]1O
- 2-isopropylmaleate (MNXM1368661; chebi:58085), C7H8O4, charge -2, SMILES CC(C)/C(=C/C(=O)[O-])C(=O)[O-]
EC numbers: 2.1.1.145 (trans-aconitate 3-methyltransferase)

The same reaction in each source database:
- SABIO-RK 15125: S-Adenosyl-L-methionine + 2-Isopropylmaleate = Unknown + S-Adenosyl-L-homocysteine
